N(7)-methylguanine-tRNA biosynthesis in Lactococcus lactis subsp. lactis (strain IL1403) (Streptococcus lactis)

Class: tRNA modification

Member: tRNA (guanine-N(7)-)-methyltransferase, gene trmB (LL0749), UniProt Q9CHI2, EC 2.1.1.33
  guanosine(46) in tRNA + S-adenosyl-L-methionine = N(7)-methylguanosine(46) in tRNA + S-adenosyl-L-homocysteine [RHEA:42708]
  Function: Catalyzes the formation of N(7)-methylguanine at position 46 (m7G46) in tRNA.
  Evidence for the pathway: by sequence model
